dpr11
Organism: Drosophila melanogaster

Ligands in cell-cell communication lists:
- DIP-beta: listed by FlyPhoneDB2; other; high rank; annotation
- DIP-gamma: listed by FlyPhoneDB2; other; high rank; annotation